centrosomal protein CEP112
KEGG ortholog K16767
Symbol: CEP112

## Diseases
- Spermatogenic failure (H01282)

## Functional classification
- KEGG Orthology (KO) > Brite Hierarchies > Protein families: genetic information processing > Chromosome and associated proteins
- Chromosome and associated proteins > Eukaryotic type > Centrosome formation proteins > Other centrosome associated proteins

## Genes in model organisms
- Homo sapiens (human): CEP112
- Mus musculus (house mouse): Cep112
- Rattus norvegicus (rat): Cep112
- Danio rerio (zebrafish): cep112

## References
- Jakobsen L et al. Novel asymmetrically localizing components of human centrosomes identified by complementary proteomics methods. EMBO J 30:1520-35 (2011) doi:10.1038/emboj.2011.63
